SynGO synapse annotation of Itsn1
GO-CAM causal activity model. Organism: Mus musculus.
Rationale: In figure 5 the authors use cortical neurone generated from their intersection null mice. The neurone are transfected with synaptophlourin (SynpHlourin) and stimulated electrophysiologically to cause exocytosis of the SVs and enhanced SynpHlourin fluorescence. With termination of the stimulus, SV are reformed by endocytosis, causing quenching of the pHlourin signal and this is delayed in KO cultures.. Experimental description: From the abstract, "..we generated Itsn1 null mice".
Gene products: Itsn1

Annotated activities:
1. activity of Itsn1 [PMID 18676989]
   part of: synaptic vesicle endocytosis (occurs in cerebral cortex) [PMID 18676989]